MIBiG BGC0003058: Malpicyclin A, Malpicyclin B, Malpicyclin C, Malpicyclin D and 2 more

Organism: Mortierella  alpina ATCC 32222 (NCBI taxon 685557)
Biosynthetic class: NRPS, Type I
Locus: MT800760, positions 1-17564. Evidence linking the locus to the compound: Gene expression correlated with compound production [doi:10.1128/AEM.02051-20]
Annotation: completeness complete, quality high, entry pending.

Single NRPS-gene entry, but seems enough to produce malpicyclins

Compounds
- Malpicyclin A: also called Plactin B; C32H52N8O6, 644.4010 Da; class Macrocyclic; SMILES CC(C[C@@H]1NC([C@H](NC([C@H](NC([C@@H](NC([C@H](NC1=O)CC(C)C)=O)CC2=CC=C(O)C=C2)=O)CCC/N=C(N)\N)=O)C(C)C)=O)C; bioactivity: anti-Gram-positive at 181.1 micromolar; structure evidence: NMR [doi:10.1128/aem.02051-20]
- Malpicyclin B: C32H52N8O6, 644.4010 Da; class Macrocyclic; SMILES CC(C[C@@H]1NC([C@H](NC([C@H](NC([C@@H](NC([C@H](NC1=O)[C@@H](C)CC)=O)CC2=CC=C(O)C=C2)=O)CCC/N=C(N)\N)=O)C(C)C)=O)C; bioactivity: anti-Gram-positive at 97.3 micromolar; structure evidence: NMR [doi:10.1128/aem.02051-20]
- Malpicyclin C: also called Plactin D; C32H52N8O5, 628.4061 Da; class Macrocyclic; SMILES CC(C[C@@H]1NC([C@H](NC([C@H](NC([C@@H](NC([C@H](NC1=O)CC(C)C)=O)CC2=CC=CC=C2)=O)CCC/N=C(N)\N)=O)C(C)C)=O)C; bioactivity: anti-Gram-positive at 357.8 micromolar; structure evidence: NMR [doi:10.1128/aem.02051-20]
- Malpicyclin D: C31H50N8O5, 614.3904 Da; class Macrocyclic; SMILES CC(C)C[C@@H]1NC(=O)[C@@H](C(C)C)NC(=O)[C@@H](CCCN=C(N)N)NC(=O)[C@H](CC2=CC=CC=C2)NC(=O)[C@@H](C(C)C)NC1=O; bioactivity: anti-Gram-positive at 255.9 micromolar; structure evidence: NMR [doi:10.1128/aem.02051-20]; database ids npatlas:NPA034932
- Malpicyclin E: C34H53N9O5, 667.4170 Da; class Macrocyclic; SMILES CC(CC1NC(C(NC(C(NC(C(NC(C(NC1=O)CC(C)C)=O)CC2=CNC3=CC=CC=C32)=O)CCC/N=C(N)\N)=O)C(C)C)=O)C; structure evidence: MS/MS [doi:10.1128/aem.02051-20]
- Malpicyclin F: also called MBJ-0174; C31H50N8O6, 630.3853 Da; SMILES CC(C[C@@H]1NC([C@H](NC([C@H](NC([C@@H](NC([C@H](NC1=O)C(C)C)=O)CC2=CC=C(O)C=C2)=O)CCC/N=C(N)\N)=O)C(C)C)=O)C; structure evidence: MS/MS [doi:10.1128/aem.02051-20]

Genes, in cluster order
- mpcA (QOW41315.1): malpicyclin synthetase. predicted role: biosynthetic; domain order AMP-binding - PCP - Condensation_Dual - AMP-binding - PCP - Condensation_LCL - AMP-binding - PCP - Condensation_Dual - AMP-binding - PCP - Condensation_Dual - AMP-binding - PCP - Thioesterase

References: doi:10.1128/AEM.02051-20, doi:10.1128/aem.02051-20